MIR433 (Homo sapiens): relations recorded in Comparative Toxicogenomics Database
Gene-to-gene relations here were derived automatically, often by joining two papers through a shared chemical. They need not mean that one gene acts on the other.

MIR433 has its expression controlled by TP73 [PMID 21245298].
MIR433 is affected by Arsenic [PMID 30114287]; birabresib [PMID 30076183]; hydrogen peroxide [PMID 26339600]; manganese(II) chloride [PMID 28986288]; paclitaxel [PMID 35134991]; sirolimus.